# macrophage stimulating 1 ( MST1 / hepatocyte growth factor-like / HLP)
Organism: Homo sapiens

Receptors in cell-cell communication lists:
1. MST1R (RON): listed by Kirouac 2010